Metabolism of polyamines
Signed pathway graph from Reactome. Organism: Homo sapiens.

ATP activates or gives rise to (+) PPi; phosphate; Acylcarnitine
H2O activates or gives rise to (+) PPi; phosphate; Acylcarnitine
L-Methionine activates or gives rise to (+) PPi; phosphate; Acylcarnitine
Acylcarnitine activates or gives rise to (+) S-Adenosylmethioninamine
L-Ornithine activates or gives rise to (+) CO2; Putrescine
AMD1 activates or gives rise to (+) S-Adenosylmethioninamine
S-Adenosylmethioninamine activates or gives rise to (+) Spermine; Methylthioadenosine; Spermidine
SMS activates or gives rise to (+) Methylthioadenosine
SRM activates or gives rise to (+) Spermidine
ornithine decarboxylase holoenzyme activates or gives rise to (+) Putrescine
Putrescine activates or gives rise to (+) Methylthioadenosine; Spermidine
Spermidine activates or gives rise to (+) Spermine; Methylthioadenosine

Genes (3): AMD1, SMS, SRM